SynGO synapse annotation of Arhgap44
Organism: Mus musculus
Type: Gene Ontology causal activity model
Rationale: Fig.3B/C Rich2 KD (shRNA) decreases transferrin-rhodamine recycling in neurons and COS-7 cells [fluorescent pulse-chase]. Fig.3D Rich2 promotes recycling of GFP-tagged AMPARs to the surface of hipp neurons Fig.4/5 Rich2 activity is needed for spine enlargement induced by chemical LTP and increase of synaptic currents, and increase of surface levels of synaptic AMPARs [fixed tissue] (NMDAR activation) [Rich2 KD, OE Rich2 mutant proteins] 11/12/2017 Pim - Since ARHGAP44 / Rich2 is a regulator of signaling and not a transporting protein itself I have selected the "regulates..." variant of the term.. Experimental description: "Neuronal hippocampal cultures were prepared from embryos of either sex of E-17 Swiss mice and grown in Neurobasal medium supplemented with B27 and 10% fetal bovine serum (FBS)."
Gene products: Arhgap44

Annotated activities:
1. activity of Arhgap44 [PMID 23739967]
   part of: regulation of neurotransmitter receptor transport, endosome to postsynaptic membrane (occurs in glutamatergic synapse (part of hippocampal formation)) [PMID 23739967]